MNXR188369: Mannose transport via ABC transporter

Reaction: D-mannose (MNXM1364107) [side 1] + H(+) (MNXM1) [side 1] + ADP (MNXM40333) [side 1] + phosphate (MNXM9) [side 1] = D-mannose (MNXM1364107) [side 2] + ATP (MNXM3) [side 1] + H2O (WATER) [side 1]
Mass and charge balanced. Transport between compartments.
Compounds:
- D-mannose (MNXM1364107; chebi:4208), C6H12O6, charge 0, SMILES OC[C@H]1OC(O)[C@@H](O)[C@@H](O)[C@@H]1O
- H(+) (MNXM1; mnx:PROTON), H, charge 1, SMILES [H+]
- ADP (MNXM40333; chebi:456216), C10H12N5O10P2, charge -3, SMILES NC1=NC=NC2=C1N=CN2[C@@H]1O[C@H](COP(=O)([O-])OP(=O)([O-])[O-])[C@@H](O)[C@H]1O
- phosphate (MNXM9; chebi:43474), HO4P, charge -2, SMILES [H]OP(=O)([O-])[O-]
- ATP (MNXM3; chebi:30616), C10H12N5O13P3, charge -4, SMILES NC1=NC=NC2=C1N=CN2[C@@H]1O[C@H](COP(=O)([O-])OP(=O)([O-])OP(=O)([O-])[O-])[C@@H](O)[C@H]1O
- H2O (WATER; mnx:WATER), H2O, charge 0, SMILES [H]O[H]

The same reaction in each source database:
- BiGG MANabc (Mannose transport via ABC transporter): ADP C10H12N5O10P2 [cytosol] + H+ [cytosol] + D-Mannose [cytosol] + Phosphate [cytosol] = ATP C10H12N5O13P3 [cytosol] + H2O H2O [cytosol] + D-Mannose [extracellular]
- BiGG MANabcpp (Mannose transport via ABC transporter): ADP C10H12N5O10P2 [cytosol] + H+ [cytosol] + D-Mannose [cytosol] + Phosphate [cytosol] = ATP C10H12N5O13P3 [cytosol] + H2O H2O [cytosol] + D-Mannose [periplasm]
- ModelSEED rxn13849 (D-mannose transport via ABC system; MANabc): H2O [inside] + ATP [inside] + D-Mannose [outside] = ADP [inside] + Phosphate [inside] + H+ [inside] + D-Mannose [inside]
- VMH MANabc: Water [cytosol] + ATP [cytosol] + D-Mannose [extracellular] => h [cytosol] + ADP [cytosol] + hydrogenphosphate [cytosol] + D-Mannose [cytosol]
- VMH MANabcpp: Water [cytosol] + ATP [cytosol] + D-Mannose [periplasm] => h [cytosol] + ADP [cytosol] + hydrogenphosphate [cytosol] + D-Mannose [cytosol]
